Pathway figure: Topological organization of the voltage-gated proton channel Hv1
Paper: Hv1 channel in immune cells and pharmacology. Liang Yan, et al. Pharmacol Res. 2025 Sep;219(NA). PMC12914853, F2

Caption: Topological organization of the voltage-gated proton channel Hv1. The Hv1 is made of four membrane-spanning segments (S1 through S4). In the S4 segment, there are three positive arginines (R205, R208, and R211 in human Hv1) responsible for the S4 movement to regulate the opening of the Hv1 proton channel. Hv1 forms dimers in which two Hv1 subunits are held together by the C-terminal coiled-coil domain of each subunit. The proton permeation pathway is located in each subunit
